One subsystem of plata_orig_xml (BioModels MODEL2408040005), a genome-scale metabolic model of an unnamed organism: 1 reaction.

- 0.1364 L Alanyl tRNA Ala + 0.0674 L Cysteinyl tRNA Cys + 0.1 N Formylmethionyl tRNA + 0.3505 L Glutamyl tRNA Glu + 0.1063 L Histidyl tRNA His + 0.3566 L Isoleucyl tRNA Ile + 0.3405 L Leucyl tRNA Leu + 0.1019 L Methionyl tRNA Met + 0.3055 L Seryl tRNA Ser + 0.2045 L Threonyl tRNA Thr + 0.1379 L Tyrosyl tRNA Tyr + 0.203 L Valyl tRNA Val + 0.1349 argtrna + 0.02095 trptrna + 0.1353 glntrna + 0.6245 asntrna + 0.1823 phetrna + 0.1085 protrna + 0.2994 asptrna + 0.1827 glytrna + 0.5124 lystrna → protein in the cytoplasm. Protein, no gene assigned.

Subsystem: AminoAcids ProteinProduction